2-(9Z,12Z-octadecadienoyl)-glycerol + H2O = (9Z,12Z)-octadecadienoate + glycerol + H(+)
Rhea reaction RHEA:44732

Left side:
- 2-(9Z,12Z-octadecadienoyl)-glycerol [2-linoleoylglycerol]: CHEBI:75457; formula C21H38O4, charge 0; SMILES CCCCC/C=C\C/C=C\CCCCCCCC(=O)OC(CO)CO
- H2O [water]: CHEBI:15377; formula H2O, charge 0; SMILES O
Right side:
- (9Z,12Z)-octadecadienoate [linoleate]: CHEBI:30245; formula C18H31O2, charge -1; SMILES CCCCC/C=C\C/C=C\CCCCCCCC(=O)[O-]
- glycerol: CHEBI:17754; formula C3H8O3, charge 0; SMILES OCC(O)CO
- H(+) [hydron]: CHEBI:15378; formula H, charge 1; SMILES [H+]
Reaction SMILES (left to right): CCCCC/C=C\C/C=C\CCCCCCCC(=O)OC(CO)CO.[H]O[H]>>CCCCC/C=C\C/C=C\CCCCCCCC(=O)[O-].OCC(O)CO.[H+]
Status: approved, chemically balanced.
Specific form of: a 2-acylglycerol + H2O = glycerol + a fatty acid + H(+) (RHEA:44688)

Enzymes curated in Swiss-Prot (23 proteins, 10 organisms):
- Homo sapiens (Human): ABHD16A, Phosphatidylserine lipase ABHD16A (O95870; physiological direction left-to-right; experimental; PMID:25290914); ABHD12, Lysophosphatidylserine lipase ABHD12 (Q8N2K0; physiological direction left-to-right; experimental; PMID:22969151); MGLL, Monoglyceride lipase (Q99685; physiological direction left-to-right; experimental; PMID:22969151, PMID:24368842); ABHD6, Monoacylglycerol lipase ABHD6 (Q9BV23; physiological direction left-to-right; experimental; PMID:22969151)
- Bos taurus (Bovine): ABHD12, Lysophosphatidylserine lipase ABHD12 (Q08DW9; by similarity); ABHD16A, Phosphatidylserine lipase ABHD16A (Q1JPD2; by similarity); ABHD6, Monoacylglycerol lipase ABHD6 (Q1LZ86; physiological direction left-to-right; by similarity)
- Danio rerio (Zebrafish) (Brachydanio rerio): abhd12, Lysophosphatidylserine lipase ABHD12 (Q08C93; by similarity)
- Gallus gallus (Chicken): ABHD12, Lysophosphatidylserine lipase ABHD12 (Q5ZIN0; by similarity)
- Macaca fascicularis (Crab-eating macaque) (Cynomolgus monkey): ABHD12, Lysophosphatidylserine lipase ABHD12 (Q4R766; by similarity); ABHD16A, Phosphatidylserine lipase ABHD16A (Q4R8P0; by similarity)
- Mus musculus (Mouse): Mgll, Monoglyceride lipase (O35678; physiological direction left-to-right; by similarity); Abhd6, Monoacylglycerol lipase ABHD6 (Q8R2Y0; physiological direction left-to-right; by similarity); Abhd12, Lysophosphatidylserine lipase ABHD12 (Q99LR1; by similarity); Abhd16a, Phosphatidylserine lipase ABHD16A (Q9Z1Q2; by similarity)
- Pongo abelii (Sumatran orangutan) (Pongo pygmaeus abelii): ABHD16A, Phosphatidylserine lipase ABHD16A (Q5R6S0; by similarity)
- Rattus norvegicus (Rat): Abhd6, Monoacylglycerol lipase ABHD6 (Q5XI64; physiological direction left-to-right; by similarity); Abhd12, Lysophosphatidylserine lipase ABHD12 (Q6AYT7; by similarity); Abhd16a, Phosphatidylserine lipase ABHD16A (Q6MG55; by similarity); Mgll, Monoglyceride lipase (Q8R431; by similarity)
- Xenopus laevis (African clawed frog): abhd6-a, Monoacylglycerol lipase abhd6-A (Q6GLL2; physiological direction left-to-right; by similarity); abhd6-b, Monoacylglycerol lipase abhd6-B (Q7SY73; physiological direction left-to-right; by similarity)
- Xenopus tropicalis (Western clawed frog) (Silurana tropicalis): abhd12, Lysophosphatidylserine lipase ABHD12 (B4F753; by similarity)

Literature: PMID:25290914, PMID:24368842, PMID:22969151
